A compound

Properties:
* Formula: C10H19OSR

Reactions:
* this compound + NAD+ <=> trans-Dec-2-enoyl-[acp] + NADH + H+ (R04961, EC 1.3.1.9, 2.3.1.-)
* this compound + NADP+ <=> trans-Dec-2-enoyl-[acp] + NADPH + H+ (R04962, EC 1.3.1.10, 1.3.1.104)
* this compound + Malonyl-[acyl-carrier protein] <=> 3-Oxododecanoyl-[acp] + CO2 + Acyl-carrier protein (R04963, EC 2.3.1.179, 2.3.1.41)
* this compound + H2O <=> Acyl-carrier protein + Decanoic acid (R08158, EC 3.1.2.21)
* this compound + 4 Reduced ferredoxin + 2 Oxygen + 4 H+ <=> Dec-9-ynoyl-[acyl-carrier protein] + 4 Reduced ferredoxin + 4 H2O (R12715, EC 1.14.19.78)
* this compound + 2 Reduced ferredoxin + Oxygen + 2 H+ <=> Dec-9-enoyl-[acyl-carrier protein] + 2 Oxidized ferredoxin + 2 H2O (R12716, EC 1.14.19.78)

Pathways:
* Fatty acid biosynthesis (map00061)
* Metabolic pathways (map01100)
* Fatty acid metabolism (map01212)

Modules:
* Fatty acid biosynthesis, elongation (M00083)

Classification:
* Lipids > FA  Fatty acyls > FA07 Fatty esters > FA0706 Fatty acyl ACPs

The compound described above: Decanoyl-[acp]
KEGG compound C05755
Also called: Decanoyl-[acyl-carrier protein]

Comment:
* Generic compound in reaction hierarchy

Cross-references:
* PubChem: 8050
* LIPIDMAPS: LMFA07060013
